TBL1XR1: pathway-derived functional interactions
Reactome functional interaction network. Organism: Homo sapiens.

- TBL1XR1 acts on [activation, same complex, shared input] H4C1, NCOR2.
- TBL1XR1 acts on [activation, same complex] GPS2, NR1H2, NR1H3, RXRB.
- TBL1XR1 acts on [activation] CBX1, DAXX, EED, EZH2, PML, RBBP4, RBBP7, SUZ12.
- TBL1XR1 acts on and is inhibited (-) by [activation, inhibition, same complex, shared input] HDAC3, NCOR1.
- TBL1XR1 acts on and is inhibited (-) by [activation, inhibition] AHRR, MTF1, NR1D1, NR1H4, TRIM28.
- TBL1XR1 inhibits (-) [inhibition, same complex, same reaction, shared input] CREBBP, HELZ2, MED1.
- TBL1XR1 inhibits (-) [inhibition, same complex, shared input] CARM1, CHD9, NCOA6, PPARA, SMARCD3, TGS1.
- TBL1XR1 inhibits and is inhibited by (-) [inhibition, same complex, same reaction, shared input] NCOA1, NCOA2.
- TBL1XR1 is acted on by [activation] CDK5, RB1, SIRT1.
- TBL1XR1 is acted on by [expression control, same reaction] EP300.
- TBL1XR1 is acted on by [expression control] FOXA1.
- TBL1XR1 is functionally linked, without direction, to [same complex, same reaction, shared input] PPARG, TBL1X.
- TBL1XR1 is functionally linked, without direction, to [same complex, shared input] APC, APC2, AXIN1, CTNNB1, H3-3A, H3C1, H3C15, HDAC1, HDAC10, HDAC5, HDAC7, HDAC9, MECP2, PPP2CB, PPP2R5A, PPP2R5B, PPP2R5C, PPP2R5D, PPP2R5E, RBPJ, SIN3A, SIN3B, SNW1, TCF4.
- TBL1XR1 is functionally linked, without direction, to [same complex] TCF7L2.
- TBL1XR1 is functionally linked, without direction, to [same reaction] AHR, BMAL1, CALM3, CCNC, CDK19, CDK8, CLOCK, ESRRA, FAM120B, MED10, MED11, MED12, MED13, MED13L, MED14, MED15, MED16, MED17, MED18, MED19, MED20, MED21, MED22, MED23, MED24, MED25, MED26, MED27, MED28, MED29, MED30, MED31, MED4, MED6, MED7, MED8, MED9, NCOA3, NFYA, NFYB, NFYC, NPAS2, NRF1, PPARGC1A, PPARGC1B, RORA, SP1, SREBF1, SREBF2, THRAP3.
- TBL1XR1 is functionally linked, without direction, to [shared input] FABP1, FABP4, NOTCH1, TLE1.
- TBL1XR1 is inhibited by (-) [inhibition, same complex, same reaction, shared input] RXRA.
- TBL1XR1 is inhibited by (-) [inhibition] ARNT, ARNT2, CAMK4, PRKACA.